Curated chemical-gene interactions, Comparative Toxicogenomics Database
Organism: Oryctolagus cuniculus

The compound results in decreased activity of protein:
- ALOX5 (PMID 9831321)

Interactions in context:
- [the compound results in decreased activity of ALOX5 protein] which results in decreased abundance of Eicosanoids (PMID 9831321)

Compound: zileuton (MeSH C063449)
